Glycogen degradation in Escherichia coli O1:K1 / APEC

Class: Glycan degradation

Member: Glycogen debranching enzyme, gene glgX (Ecok1_34100), UniProt A1AGW4, EC 3.2.1.196
  Hydrolysis of (1->6)-alpha-D-glucosidic linkages to branches with degrees of polymerization of three or four glucose residues in limit dextrin.
  Evidence for the pathway: by sequence model
